DNM1 (Homo sapiens): relations recorded in HumanCyc
The pairs below are inferred automatically from reactions and complexes. Any citations are for those, not for the pair itself.

DNM1 catalyses a step that follows the step catalysed by CA1; CA10; CA11; CA13; CA3; CA4; CA5A; CA5B; CA5BP1; CA6; CA7; CA8; CA9; CAT [PMID 10666617, 12872997]; NME1 [PMID 9924799]; NME2 [PMID 9924799]; NME2P1; NME3; NME4 [PMID 9098850]; NME5; NME6; NME7.
DNM1 catalyses a step that precedes the step catalysed by ATP5F1A [PMID 12110673]; ATP5F1B [PMID 12110673]; ATP5F1C [PMID 12110673]; ATP5F1D [PMID 12110673]; ATP5F1E [PMID 12110673]; ATP5MC1 [PMID 12110673]; ATP5MC2 [PMID 12110673]; ATP5MC3 [PMID 12110673]; ATP5ME [PMID 12110673]; ATP5MF [PMID 12110673]; ATP5MG [PMID 12110673]; ATP5PB [PMID 12110673]; ATP5PD [PMID 12110673]; ATP5PF [PMID 12110673]; ATP5PO [PMID 12110673]; ATP6V0A1 [PMID 9572882, 9916796, 10888887, 18157129, 18632794, 19113919]; ATP6V0B [PMID 9572882, 9916796, 10888887, 18157129, 18632794, 19113919]; ATP6V0C [PMID 9572882, 9916796, 10888887, 18157129, 18632794, 19113919]; ATP6V0D1 [PMID 9572882, 9916796, 10888887, 18157129, 18632794, 19113919]; ATP6V0E1 [PMID 9572882, 9916796, 10888887, 18157129, 18632794, 19113919]; ATP6V1A [PMID 9572882, 9916796, 10888887, 18157129, 18632794, 19113919]; ATP6V1B2 [PMID 9572882, 9916796, 10888887, 18157129, 18632794, 19113919]; ATP6V1C1 [PMID 9572882, 9916796, 10888887, 18157129, 18632794, 19113919]; ATP6V1D [PMID 9572882, 9916796, 10888887, 18157129, 18632794, 19113919]; ATP6V1E1 [PMID 9572882, 9916796, 10888887, 18157129, 18632794, 19113919].
DNM1 catalyses a step that precedes the step catalysed by ATP6V1F [PMID 9572882, 9916796, 10888887, 18157129, 18632794, 19113919]; ATP6V1G1 [PMID 9572882, 9916796, 10888887, 18157129, 18632794, 19113919]; ATP6V1H [PMID 9572882, 9916796, 10888887, 18157129, 18632794, 19113919]; ATPAF1 [PMID 12110673]; ATPAF2 [PMID 12110673]; CYBB; DUOX1; DUOX2; MT-ATP6 [PMID 12110673]; MT-ATP8 [PMID 12110673]; MTAP [PMID 8687427]; NME1 [PMID 9924799]; NME2 [PMID 9924799]; NME2P1; NME3; NME4 [PMID 9098850]; NME5; NME6; NME7; NOX1; NOX3; NOX4; NOX5; PHKA1; PHKA2.
DNM1 catalyses a step that precedes the step catalysed by PHKB; PHKG1; PHKG2; PNP [PMID 114517, 412851, 12180982]; PYGB [PMID 3346228]; PYGL [PMID 9536091]; PYGM [PMID 3466902]; VPS9D1 [PMID 12110673].
DNM1 controls consumption of GTP(4-); water.
DNM1 controls production of GDP(3-); hydrogenphosphate; hydron.